D-Threonine
KEGG compound C00820
Also called: D-2-Amino-3-hydroxybutyric acid

Properties:
  Formula: C4H9NO3
  Exact mass: 119.0582
  Mol weight: 119.12

Reactions:
  L-Threonine <=> D-Threonine (R01467, EC 5.1.1.6)
  D-Threonine <=> Glycine + Acetaldehyde (R08195, EC 4.1.2.42)

Pathways:
  D-Amino acid metabolism (map00470)
  Metabolic pathways (map01100)

Classification:
  Compounds with biological roles > Peptides > Amino acids > Other amino acids

Cross-references:
  CAS: 632-20-2
  PubChem: 4078
  PDB-CCD: DTH[PDBj]
  NIKKAJI: J9.180D
